UTP15: pathway-derived functional interactions
Reactome functional interaction network. Organism: Homo sapiens.

- UTP15 acts on [activation, same complex, shared input] BMS1, DCAF13, DDX47, DDX49, DDX52, DHX37, EMG1, FBL, FCF1, IMP3, IMP4, KRR1, MPHOSPH10, NOC4L, NOL6, NOP14, NOP56, NOP58, PDCD11, PWP2, RCL1, RPS14, RPS2, RPS6, RPS7, RPS9, RRP36, RRP7A, RRP9, SNU13, TBL3, UTP11, UTP14A, UTP18, UTP20, UTP25, UTP3, UTP6, WDR3, WDR36, WDR46.
- UTP15 acts on and is acted on by [activation, catalysis] XRN2.
- UTP15 is acted on by [activation, catalysis, same reaction] MTREX.
- UTP15 is acted on by [activation, catalysis] EXOSC10, EXOSC5.
- UTP15 is acted on by [activation] BOP1, NOL12, RBM28, RRP1.
- UTP15 is acted on by [catalysis] C1D, EXOSC1, EXOSC2, EXOSC3, EXOSC4, EXOSC6, EXOSC7, EXOSC8, EXOSC9, MPHOSPH6.
- UTP15 is functionally linked, without direction, to [same complex, shared input] HEATR1, NOL11, UTP4, WDR43, WDR75.
- UTP15 is functionally linked, without direction, to [same reaction] FTSJ3, NCL, NIP7, RPS11, RPS13, RPS15A, RPS16, RPS23, RPS24, RPS27, RPS27L, RPS28, RPS3A, RPS5, RPS8.